Pathway figure: Illustration of the PI3K signaling pathway in an oocyte
Paper: The Factors and Pathways Regulating the Activation of Mammalian Primordial Follicles in vivo. Yao Chen, et al. Front Cell Dev Biol. 2020;8:575706. PMC7554314, F1

Caption: Illustration of the PI3K signaling pathway in an oocyte. The main function of PI3K is to phosphorylate PIP2 to produce PIP3 at the intracellular membrane, whereas PTEN prevents the conversion of PIP2 to PIP3. PIP3, if accumulated in the oocyte, could stimulate the phosphorylation of Akt and increase the nuclear exclusion of FOXO3, thereby triggering oocyte awakening. When unphosphorylated, FOXO3 will relocate to the nucleus and function as a transcription factor, leading to oocyte arrest. In addition, CDC42 can activate the PI3K signaling pathway by activating PI3K directly and downregulating PTEN expression. PI3K, phosphoinositide 3-kinase; PIP2, phosphorylate phosphatidylinositol-4,5-bisphosphate; PIP3, phosphatidylinositol-3,4,5-triphosphate; PTEN, phosphatase and tensin homolog deleted on chromosome 10; Akt, serine/threonine protein kinase; FOXO3, forkhead box O3; CDC42, cell division cycle 42.
